L-leucine biosynthesis in Xylella fastidiosa (strain M12)

Class: Amino-acid biosynthesis

Sub-pathway: L-leucine from 3-methyl-2-oxobutanoate
Step 2 of 4: 3-isopropylmalate dehydratase large subunit, gene leuC (Xfasm12_1542), UniProt B0U3M6, EC 4.2.1.33
  (2R,3S)-3-isopropylmalate = (2S)-2-isopropylmalate [RHEA:32287]
  Cofactors: [4Fe-4S] cluster
  Function: Catalyzes the isomerization between 2-isopropylmalate and 3-isopropylmalate, via the formation of 2-isopropylmaleate.
  Evidence for the pathway: by sequence model
Step 2 of 4: 3-isopropylmalate dehydratase small subunit, gene leuD (Xfasm12_1541), UniProt B0U3M5, EC 4.2.1.33
  (2R,3S)-3-isopropylmalate = (2S)-2-isopropylmalate [RHEA:32287]
  Function: Catalyzes the isomerization between 2-isopropylmalate and 3-isopropylmalate, via the formation of 2-isopropylmaleate.
  Evidence for the pathway: by sequence model
